Trichloroethylene degradation pathway (EAWAG Biocatalysis/Biodegradation Database)

This pathway was started by Mark Whittaker and David Monroe, and completed by Dong Jun Oh and Sean Anderson, University of Minnesota.
Trichloroethylene (TCE) is a good solvent and is used in manufacturing to clean grease from machinery. It is one of the most abundant environmental pollutants of groundwater in the United States. In some groundwater, TCE undergoes reductive dechlorination catalyzed by anaerobic bacteria that yields vinyl chloride, a potent human carcinogen. TCE removal by dumping or air stripping is now largely disallowed and this has focused efforts on biological methods of TCE remediation in soil and water. One novel approach developed by the Lawrence Livermore National Laboratory involves use of In Situ Microbial Filters.
The enzyme that starts one branch of this pathway, toluene 1,2-dioxygenase, has many other catalytic abilities, which are documented in a table of the Reactions of Toluene 1,2-Dioxygenase.
The spontaneous degradation of trichloroethylene epoxide can produce as many as four products: dichloroacetate, carbon monoxide, glyoxylate, and formate. The number, type, and proportion of products seen depends on the local environment.
TCE                 TCE             TCE                             TCE            TCE
Methylosinus   Methylosinus    Burkholderia                         Ps.            Ps.
trichosporium  trichosporium    cepacia G4                       putida F1      putida F1
OB3b                OB3b             |                               |              |
|                   |               |      	                     |              |
| soluble	     | sMMO          | toluene               toluene |      toluene |
| methane	     |               | 2-monooxygenase   dioxygenase |  dioxygenase |
| monooxygenase     |               |                               |              |
| (sMMO)            |               |                               |              |
|                   |               |                               v              v
|                   |               |                           Glyoxylate      Formate
|                   |               |                               |              |
|                   |               |                               |              |
v                   v               v                               v              v
Chloral              Trichloroethylene epoxide                  Intermediary      to the
hydrate                   (TCE epoxide)                          Metabolism    C1 Metabolic
|                                   |                             (KEGG)         Cycle
|                                   |
|                  From the         |
+---------------+  Trichloroethane  | spontaneous
|               |  Pathway    |     |
|               |             |     |
| dehydro-      | dehydro-    |     +----------------+--------------+--------------+
| genase        | genase      |     |                |              |              |
|               |             |     | B              | C            | D            | E
v               v             |     |                |              |              |
Trichloro-  A    Trichloro- <--+     |                v              |              |
acetate   <--->  ethanol             |                |              |              |
Pseudomonas                          v                v              v              v
sp.                            Dichloroacetate       CO          Glyoxylate      Formate
|                             Pseudomonas sp.        |              |              |
|                                   |                |              |              |
+------------+                      |                v              v              v
|            |                      |              to the      Intermediary      to the
| strain     | strain               |           Thiocyanate     Metabolism    C1 Metabolic
v PP3,       | 113                  |             Pathway         (KEGG)         Cycle
| K5/5       | haloacid             | dichloro-
| E2         | dehalogenase         | acetate
|            |                      | halidohyrolase
v            v                      v
CO2        Oxalate               Glyoxylate
Organisms known to start this pathway: Burkholderia cepacia G4; Methylosinus trichosporium OB3b; Pseudomonas putida F1.

Reactions in order from the starting compound:
1. 1,1,2-Trichloroethylene + NADH + O2 => Trichloroethylene epoxide + NAD+ + OH-; catalysed by toluene 2-monooxygenase (EC 1.14.13.-); reference: Newman LM, Wackett LP. J Bacteriol (1997) 179(1): 90-6.
2. 1,1,2-Trichloroethylene + H2O + e- => Glyoxylate + 3H+ + 3Cl-; catalysed by toluene dioxygenase (EC 1.14.12.11); reference: Li S, Wackett LP. Biochem Biophys Res Commun (1992) 185(1): 443-51.
3. 1,1,2-Trichloroethylene + 4H2O => Formate + 7H+ + 3Cl- + 2e-; catalysed by toluene dioxygenase (EC 1.14.12.11); reference: Li S, Wackett LP. Biochem Biophys Res Commun (1992) 185(1): 443-51.
4. 1,1,2-Trichloroethylene + 2H2O => Chloral hydrate + 2H+ + 2e-; catalysed by soluble methane monooxygenase (EC 1.14.13.25); reference: Rosenzweig AC, Frederick CA, Lippard SJ, Nordlund P. Nature (1993) 366(6455): 537-43.
5. 1,1,2-Trichloroethylene + NAD(P)H + H+ + O2 => Trichloroethylene epoxide + NAD(P)+ + H2O; catalysed by soluble methane monooxygenase (EC 1.14.13.25); reference: Rosenzweig AC, Frederick CA, Lippard SJ, Nordlund P. Nature (1993) 366(6455): 537-43.
6. 1,1,1-Trichloroethane + NADH + H+ + O2 => Trichloroethanol + NAD+ + H2O; catalysed by soluble methane monooxygenase (EC 1.14.13.25); rule bt0332: aliphatic Methyl [H0] to primary Alcohol; reference: Oldenhuis R, Vink RL, Janssen DB, Witholt B. Appl Environ Microbiol (1989) 55(11): 2819-26.
7. Trichloroethylene epoxide + H2O => Dichloroacetate + 2H+ + Cl-; catalysed by no enzyme named; reference: Rosenzweig AC, Frederick CA, Lippard SJ, Nordlund P. Nature (1993) 366(6455): 537-43.
8. Trichloroethylene epoxide + H2O => Carbon Monoxide + 3H+ + 3Cl-; catalysed by no enzyme named; reference: Newman LM, Wackett LP. Biochemistry (1995) 34(43): 14066-76.
9. Trichloroethylene epoxide + 2H2O => Glyoxylate + 4H+ + 3Cl-; catalysed by no enzyme named; reference: Newman LM, Wackett LP. Biochemistry (1995) 34(43): 14066-76.
10. Trichloroethylene epoxide + 2H2O => Formate + 4H+ + 3Cl- + CO; catalysed by no enzyme named; reference: Newman LM, Wackett LP. Biochemistry (1995) 34(43): 14066-76.
11. Chloral hydrate => Trichloroacetate + 3H+ + 2e-; catalysed by chloral hydrate dehydrogenase (EC 1.1.-.-); reference: Newman LM, Wackett LP. Appl Environ Microbiol (1991) 57(8): 2399-402.
12. Chloral hydrate + 2e- + 2H+ => Trichloroethanol + H2O; catalysed by chloral hydrate dehydrogenase (EC 1.1.-.-); reference: Newman LM, Wackett LP. Appl Environ Microbiol (1991) 57(8): 2399-402.
13. Trichloroethanol + H2O => Trichloroacetate + 2H+ + 2e- + 3H+ + 2e-; catalysed by no enzyme named; via [2,2,2-trichloroethanal]; rule bt0001: primary Alcohol to Aldehyde; rule bt0003: Aldehyde to Carboxylate; reference: Newman LM, Wackett LP. Appl Environ Microbiol (1991) 57(8): 2399-402.
14. Dichloroacetate + H2O => Glyoxylate + 2HCl; catalysed by dichloroacetate halidohydrolase (EC 3.8.1.-); rule bt0022: Dihalomethyl derivative to 1-Halo-1-methylalcohol derivative; reference: Weightman AJ, Weightman AL, Slater JH. Appl Environ Microbiol (1985) 49(6): 1494-501.
15. Trichloroacetate + 2H2O => Oxalate + 3H+ + 3Cl-; catalysed by DL-2-haloacid dehalogenase (EC 3.8.1.-); reference: Motosugi K, Esaki N, Soda K. J Bacteriol (1982) 150(2): 522-7.
16. Trichloroacetate + 2H2O => Carbon Dioxide + 4H+ + 3Cl- + 2e-; catalysed by no enzyme named; reference: Weightman, A.L., et al. (1992). World Journal of Microbiology and Biotechnology, 8, 512-518.
Shares reactions with the pathways: 1,1,1-Trichloroethane (an/aerobic).

Text map:
              |                      |
              |                      |
              |                      |
              v                      v
         Intermediary           Intermediary
          Metabolism             Metabolism
            (KEGG)                 (KEGG)